Gastrin-CCKBR pair leading to GNAQ activation (Human)
Organism: Homo sapiens
Type: Gene Ontology causal activity model

Activities in causal order:
1. hormone activity, enabled by GAST [PMID 34556863]
   input: CCKBR [PMID 34556863]
   occurs in: extracellular region [PMID 31794424]
   part of: G protein-coupled receptor signaling pathway [PMID 34556863]
   directly positively regulates (+) step 2 (CCKBR gastrin receptor activity) [PMID 34556863]

2. gastrin receptor activity, enabled by CCKBR [PMID 10913157]
   input: GNAQ [PMID 34556863]
   occurs in: plasma membrane [PMID 10741470]
   part of: G protein-coupled receptor signaling pathway [PMID 34556863]
   directly positively regulates (+) step 3 (GNAQ G protein activity) [PMID 10913157]

3. G protein activity, enabled by GNAQ [PMID 11024015]
   occurs in: plasma membrane [PMID 19001095]
   part of: G protein-coupled receptor signaling pathway [PMID 34556863]

Gene products: CCKBR, GAST, GNAQ